Reaction: 3-oxodocosanoyl-CoA (MNXM1103369) + CO2 (MNXM13) + CoA (MNXM727276) = eicosanoyl-CoA (MNXM1103962) + malonyl-CoA (MNXM1106093) + H(+) (MNXM1)
Mass and charge balanced.
Compounds:
- 3-oxodocosanoyl-CoA (MNXM1103369; chebi:71451), C43H72N7O18P3S, charge -4, SMILES CCCCCCCCCCCCCCCCCCCC(=O)CC(=O)SCCNC(=O)CCNC(=O)[C@H](O)C(C)(C)COP(=O)([O-])OP(=O)([O-])OC[C@H]1O[C@@H](N2C=NC3=C2N=CN=C3N)[C@H](O)[C@@H]1OP(=O)([O-])[O-]
- CO2 (MNXM13; chebi:16526), CO2, charge 0, SMILES O=C=O
- CoA (MNXM727276; chebi:57287), C21H32N7O16P3S, charge -4, SMILES CC(C)(COP(=O)([O-])OP(=O)([O-])OC[C@H]1O[C@@H](N2C=NC3=C2N=CN=C3N)[C@H](O)[C@@H]1OP(=O)([O-])[O-])[C@@H](O)C(=O)NCCC(=O)NCCS
- eicosanoyl-CoA (MNXM1103962; chebi:57380), C41H70N7O17P3S, charge -4, SMILES CCCCCCCCCCCCCCCCCCCC(=O)SCCNC(=O)CCNC(=O)[C@H](O)C(C)(C)COP(=O)([O-])OP(=O)([O-])OC[C@H]1O[C@@H](N2C=NC3=C2N=CN=C3N)[C@H](O)[C@@H]1OP(=O)([O-])[O-]
- malonyl-CoA (MNXM1106093; chebi:57384), C24H33N7O19P3S, charge -5, SMILES CC(C)(COP(=O)([O-])OP(=O)([O-])OC[C@H]1O[C@@H](N2C=NC3=C2N=CN=C3N)[C@H](O)[C@@H]1OP(=O)([O-])[O-])[C@@H](O)C(=O)NCCC(=O)NCCSC(=O)CC(=O)[O-]
- H(+) (MNXM1; mnx:PROTON), H, charge 1, SMILES [H+]

The same reaction in each source database:
- BiGG: CO2 CO2 + Coenzyme A + 3-oxodocosanoyl-CoA(4-) = H+ + Malonyl CoA C24H33N7O19P3S + Arachidyl coenzyme A
- BiGG: CO2 CO2 + Coenzyme A + 3-oxodocosanoyl-CoA(4-) = H+ + Arachidyl coenzyme A + Malonyl CoA C24H33N7O19P3S
- MetaCyc: malonyl-CoA + arachidoyl-CoA + H+ => 3-oxobehenoyl-CoA + CO2 + coenzyme A
- Rhea: eicosanoyl-CoA + malonyl-CoA + H(+) = 3-oxodocosanoyl-CoA + CO2 + CoA
- ModelSEED: H+ + Malonyl-CoA + Icosanoyl-CoA = CoA + CO2 + 3-oxo-behenoyl-CoA
- VMH: h + arachidyl coenzyme A + Malonyl-CoA => Carbon dioxide + Coenzyme A + 3-oxodocosanoyl-CoA
- VMH: h + Malonyl-CoA + arachidyl coenzyme A => Carbon dioxide + Coenzyme A + 3-oxodocosanoyl-CoA

Names: RE0569; 3-oxo-behenoyl-CoA synthase; RXN-13295.c; RXN-13295.r; RXN-13295.v; very-long-chain 3-oxoacyl-CoA synthase
EC numbers: 2.3.1.-; 2.3.1.199 (very-long-chain 3-oxoacyl-CoA synthase)
Source identifiers: BiGG RE0569C, BiGG RE0569E, MetaCyc RXN-13295, Rhea 35327, ModelSEED rxn23554, ModelSEED rxn23555, ModelSEED rxn23556, VMH RE0569C, VMH RE0569E
MetaNetX MNXR188750
